A biochemical reaction

Equation
4-Aminobenzoate + Reduced acceptor + 2 Oxygen <=> 4-Nitrobenzoate + Acceptor + 2 H2O

Compounds
- H2O (C00001, H2O)
- Oxygen (C00007, O2)
- Acceptor (C00028)
- Reduced acceptor (C00030)
- 4-Aminobenzoate (C00568, C7H7NO2)
- 4-Nitrobenzoate (C18625, C7H5NO4)

Name of this reaction: 4-aminobenzoate,acceptor:oxygen oxidoreductase (N-hydroxylating)
KEGG reaction R12675

Enzymes
- 4-aminobenzoate N-oxygenase (EC 1.14.99.68)
